CELF2: pathway-derived functional interactions
Reactome functional interaction network. Organism: Homo sapiens.

- CELF2 is acted on by [expression control] MEF2C.